Pathway figure: Age-Related Neurochemical Changes in the Vestibular Nuclei
Paper: Age-Related Neurochemical Changes in the Vestibular Nuclei. Paul F. Smith. Front Neurol. 2016;7:20. PMC4776078, F2
Automatic matches of the figure's words to Homo sapiens gene names (unchecked): AZIN2, NOS3, NOS1, NOS2

Caption: The arginine metabolic pathway showing the conversion of l-arginine to the neurotransmitter, nitric oxide (NO), and l-citrulline, by nitric oxide synthase (NOS), of which there are three isoforms; the conversion of l-arginine to agmatine by arginine decarboxylase (ADC), which is then converted to polyamines such as putrescine, spermidine, and spermine by agmatinase and ornithine decarboxylase (ODC); and the conversion of l-arginine to l-ornithine by arginase, which is then converted to the same polyamines. Glutamate is one of the end products of l-arginine, and glutamate serves as a precursor for the synthesis of GABA. Reproduced from Smith et al. () with permission from Elsevier.
